Compound: 4-Heptylphenol
KEGG compound C14698
Also called: 4-n-Heptylphenol; p-Heptylphenol; p-Hydroxyheptylbenzene

## Properties
* Formula: C13H20O
* Exact mass: 192.1514
* Mol weight: 192.30

## Classification
* Lipids > PK  Polyketides > PK15 Phenolic lipids > PK1501 Alkyl phenols and derivatives

## Cross-references
* CAS: 1987-50-4
* PubChem: 17395697
* ChEBI: 34438
* PDB-CCD: EPT[PDBj]
* J-GLOBAL: J141.393G
